Organism: Saccharomyces cerevisiae S288C
EC: 2.5.1.49; 2.5.1.47

## Function
Transforms O-acetylhomoserine into homocysteine and O-acetylserine into cysteine.

## Reactions catalysed
Acetylhomoserine + Hydrogen sulfide => Acetic acid + Hydrogen Ion + Homocysteine

Enzyme or complex: O-acetylhomoserine (thiol)-lyase (MET17, UniProt P06106)